Nalidixic acid Drug Metabolism Action Pathway (PW144888)

Organism: Homo sapiens
Category: Drug Action

Compounds and other labels in the diagram
Nalidixic Acid